Relations of Homo sapiens FCMR in Comparative Toxicogenomics Database, through Pathway Commons
Gene-to-gene relations here were derived automatically, often by joining two papers through a shared chemical. They need not mean that one gene acts on the other.

FCMR has its expression controlled by EGF [PMID 24758408]; ESR1 [PMID 18310284]; ESR2 [PMID 18310284].
FCMR is affected by 17beta-estradiol [PMID 21826169, 24758408, 31614463]; Delta(9)-tetrahydrocannabinol [PMID 32103029]; Enterolactone [PMID 19167446]; N(alpha)-methyl-L-tryptophan [PMID 31054353]; Resveratrol [PMID 23557933]; benzo[a]pyrene [PMID 27901495, 32234424]; bisphenol A [PMID 21826169, 25181051]; butan-1-ol [PMID 29432896]; coumestrol [PMID 18310284, 19167446]; diuron [PMID 21551480, 25152437, 35967413]; doxorubicin [PMID 29803840]; gold molecular entity [PMID 34973136]; nickel atom [PMID 24768652]; pinostrobin [PMID 37777166]; pioglitazone [PMID 30031879]; propionic acid [PMID 31526819]; silicon dioxide [PMID 25895662]; sulforaphane [PMID 31838189]; tamoxifen [PMID 24758408]; temozolomide [PMID 31758290]; troglitazone [PMID 19140230]; tunicamycin [PMID 22378314]; zoledronic acid [PMID 24714768].